a ceramide (cpd39562) in ModelSEED biochemistry

formula C4H6NO2R3, charge 0; SMILES *C[C@H](NC(*)=O)[C@@H](*)O

Synonyms: Cer; N-acylated sphingoid; ceramides

ChEBI 17761

Formed in:
- H2O [inside] + ATP [inside] + a ceramide [inside] => ADP [inside] + Phosphate [inside] + H+ [inside] + a ceramide [outside] (rxn52947)